Illustration of the Rho signaling pathway that activates myosin assembly and active contraction in the cell cortex
Active Biochemical Regulation of Cell Volume and a Simple Model of Cell Tension Response. Jiaxiang Tao, et al. Biophys J. 2015 Oct 20;109(8):1541-1550. PMC4624115, F1

(A) Illustration of the Rho signaling pathway that activates myosin assembly and active contraction in the cell cortex. At mechanical equilibrium, the membrane tension must balance both osmotic pressure in the cell and active contraction in the cortex (Eq. 1). (B) In our model, we consider membrane-tension changes that activate MS channels, which then activate Rho and myosin contraction. The contractile force negatively feeds back to membrane tension. The probability of Rho activation, , starts to increase at a critical tension, , and saturates at . To see this figure in color, go online.
